phosphate transport system permease protein
KEGG ortholog K02038
Symbol: pstA

Pathways
- ABC transporters (map02010)

Functional classification
- KEGG Orthology (KO) > Brite Hierarchies > Protein families: signaling and cellular processes > Transporters
- Transporters > ABC transporters, prokaryotic type > Phosphate and amino acid transporters > Phosphate transporter

Genes in model organisms
- Escherichia coli K-12 MG1655: pstA
- Bacillus subtilis subsp. subtilis 168: pstA
- Mycobacterium tuberculosis H37Rv: pstA1, pstA2
- Pseudomonas aeruginosa PAO1: pstA
- Synechocystis sp. PCC 6803: pstA

Cross-references
- COG: COG0581
- TC: 3.A.1.7

References
- Braibant M et al. Identification of a second Mycobacterium tuberculosis gene cluster encoding proteins of an ABC phosphate transporter. FEBS Lett 394:206-12 (1996) PMID:8843165
- Nikata T et al. Molecular analysis of the phosphate-specific transport (pst) operon of Pseudomonas aeruginosa. Mol Gen Genet 250:692-8 (1996) PMID:8628229
- Lefevre P et al. Three different putative phosphate transport receptors are encoded by the Mycobacterium tuberculosis genome and are present at the surface of Mycobacterium bovis BCG. J Bacteriol 179:2900-6 (1997) PMID:9139906
- Braibant M et al. A Mycobacterium tuberculosis gene cluster encoding proteins of a phosphate transporter homologous to the Escherichia coli Pst system. Gene 176:171-6 (1996) PMID:8918249
- Webb DC et al. Mutational analysis of the Escherichia coli phosphate-specific transport system, a member of the traffic ATPase (or ABC) family of membrane transporters. A role for proline residues in transmembrane helices. J Biol Chem 267:24661-8 (1992) PMID:1447208
